Tricarboxylic acid cycle in Pseudomonas savastanoi pv. phaseolicola (strain 1448A / Race 6) (Pseudomonas syringae pv. phaseolicola (strain 1448A / Race 6))

Class: Carbohydrate metabolism

Sub-pathway: succinate from succinyl-CoA (ligase route)
Step 1 of 1: Succinate--CoA ligase [ADP-forming] subunit beta, gene sucC (PSPPH_1983), UniProt Q48K68, EC 6.2.1.5
  succinyl-CoA + ADP + phosphate => succinate + ATP + CoA [RHEA:17661]
  succinyl-CoA + GDP + phosphate => GTP + succinate + CoA [RHEA:22120]
  Cofactors: Mg(2+)
  Evidence for the pathway: by sequence model
